Receptor: CLSTN2
Organism: Homo sapiens
Protein name: Calsyntenin-2

Ligands in cell-cell communication lists:
NRXN1 (Neurexin-1): listed by CellChatDB v2; NRXN signalling; cell-cell contact; PMID 32434929
NRXN2 (Neurexin-2): listed by CellChatDB v2; NRXN signalling; cell-cell contact; PMID 32434929
NRXN3 (Neurexin-3): listed by CellChatDB v2; NRXN signalling; cell-cell contact; PMID 32434929